AMPK signaling pathway
Signed signalling graph, receptors to effectors. Organism: Homo sapiens.

beta-D-fructofuranose 2,6-bisphosphate activates (+) PFKL
beta-D-fructofuranose 2,6-bisphosphate inhibits (-) FBP1
FBP1 (any of FBP1, FBP2) activates (+) Gluconeogenesis
PFKL (any of PFKL, PFKM, PFKP) activates (+) Glycolysis
IGF1 activates (+) IGF1R
IGF1R activates (+) IRS1
STK11 STRADB CAB39 (any of STK11, STRADB, STRADA, CAB39, CAB39L) activates (+) PRKAG2
INS activates (+) INSR
INSR activates (+) IRS1
IRS1 (any of IRS1, IRS4, IRS2) activates (+) PIK3R5
PIK3R5 (any of PIK3R5, PIK3CA, PIK3CB, PIK3CD, PIK3CG, PIK3R1, PIK3R2, PIK3R3) activates (+) 1-phosphatidyl-1D-myo-inositol 3,4,5-trisphosphate
1-phosphatidyl-1D-myo-inositol 3,4,5-trisphosphate activates (+) PDPK1
PDPK1 activates (+) AKT3
AKT3 (any of AKT3, AKT1, AKT2) inhibits (-) TSC2 TSC1
FOXO1 (any of FOXO1, FOXO3) activates (+) FOXO1
FOXO1 (any of FOXO1, FOXO3) activates (+) Autophagy / Apoptosis
calcium atom activates (+) CAMKK2
CAMKK2 (any of CAMKK2, CAMKK1) activates (+) PRKAG2
malonyl-CoA inhibits (-) CPT1C
ADIPOQ activates (+) ADIPOR1
ADIPOR1 (any of ADIPOR1, ADIPOR2) activates (+) Fatty acid metabolism
CPT1C (any of CPT1C, CPT1A, CPT1B) activates (+) Fatty acid metabolism
ADRA1A activates (+) PRKAG2
LEP activates (+) LEPR
LEPR activates (+) CAMKK2
MAP3K7 activates (+) PRKAG2
PRKAG2 (any of PRKAG2, PRKAG3, PRKAA1, PRKAA2, PRKAB1, PRKAB2, PRKAG1) activates (+) NAD(+); PPARGC1A; PFKFB1; TSC2 TSC1; 101930123; CD36; MLYCD
PRKAG2 (any of PRKAG2, PRKAG3, PRKAA1, PRKAA2, PRKAB1, PRKAB2, PRKAG1) inhibits (-) ACACA; MTOR; GYS1; HNF4A; SREBF1; ACACB; CRTC2 CREB3; TBC1D1; ELAVL1; LIPE; HMGCR; CFTR
CFTR activates (+) Chloride channel
HMGCR activates (+) Lipid metabolism
LIPE activates (+) Lipid metabolism
ELAVL1 activates (+) CCND1; CCNA2
CCNA2 (any of CCNA2, CCNA1) activates (+) Cell division
CCND1 activates (+) Cell division
TBC1D1 inhibits (-) RAB10
RAB10 (any of RAB10, RAB8A, RAB14, RAB2A, RAB11B) activates (+) SLC2A4
SLC2A4 activates (+) Sugar transport
CRTC2 CREB3 (any of CRTC2, CREB3, CREB1, CREB3L4, CREB3L2, CREB3L3, CREB3L1, CREB5) activates (+) PCK1; PPARGC1A
PPARGC1A activates (+) Biological rhythms
ACACB activates (+) Fatty acid metabolism
SREBF1 activates (+) FASN; ACACA; SCD
SCD (any of SCD, SCD5) activates (+) Fatty acid metabolism
ACACA activates (+) Fatty acid metabolism
FASN activates (+) Fatty acid metabolism
HNF4A activates (+) PCK1; G6PC
G6PC (any of G6PC1, G6PC2, G6PC3) activates (+) Gluconeogenesis
PCK1 (any of PCK1, PCK2) activates (+) Gluconeogenesis
GYS1 (any of GYS1, GYS2) activates (+) Glycogen biosynthesis
MLYCD activates (+) Fatty acid metabolism
CD36 activates (+) Cell adhesion
101930123 (any of 101930123, EEF2K) inhibits (-) EEF2
EEF2 activates (+) Elongation factor
TSC2 TSC1 inhibits (-) RHEB
RHEB activates (+) MTOR
MTOR (any of MTOR, RPTOR, AKT1S1) activates (+) RPS6KB1; PPARG
MTOR (any of MTOR, RPTOR, AKT1S1) inhibits (-) ULK1; EIF4EBP1
EIF4EBP1 activates (+) Translation regulation
ULK1 activates (+) Autophagy
PPARG activates (+) Biological rhythms
RPS6KB1 (any of RPS6KB1, RPS6KB2) activates (+) Translation regulation
PPARGC1A activates (+) PPARGC1A
PPARGC1A activates (+) SLC2A4
NAD(+) activates (+) SIRT1
SIRT1 activates (+) Biological rhythms

Genes (108): 101930123, ACACA, ACACB, ADIPOQ, ADIPOR1, ADIPOR2, ADRA1A, AKT1, AKT1S1, AKT2, AKT3, CAB39, CAB39L, CAMKK1, CAMKK2, CCNA1, CCNA2, CCND1, CD36, CFTR, CPT1A, CPT1B, CPT1C, CREB1, CREB3, CREB3L1, CREB3L2, CREB3L3, CREB3L4, CREB5, CRTC2, EEF2, EEF2K, EIF4EBP1, ELAVL1, FASN, FBP1, FBP2, FOXO1, FOXO3, G6PC1, G6PC2, G6PC3, GYS1, GYS2, HMGCR, HNF4A, IGF1, IGF1R, INS, INSR, IRS1, IRS2, IRS4, LEP, LEPR, LIPE, MAP3K7, MLYCD, MTOR, PCK1, PCK2, PDPK1, PFKFB1, PFKFB2, PFKFB3, PFKFB4, PFKL, PFKM, PFKP, PIK3CA, PIK3CB, PIK3CD, PIK3CG, PIK3R1, PIK3R2, PIK3R3, PIK3R5, PPARG, PPARGC1A, PRKAA1, PRKAA2, PRKAB1, PRKAB2, PRKAG1, PRKAG2, PRKAG3, RAB10, RAB11B, RAB14, RAB2A, RAB8A, RHEB, RPS6KB1, RPS6KB2, RPTOR, SCD, SCD5, SIRT1, SLC2A4, SREBF1, STK11, STRADA, STRADB, TBC1D1, TSC1, TSC2, ULK1